(-)-maackiain-3-O-glucoside-6''-malonate (cpd24477) in ModelSEED biochemistry

formula C25H23O13, charge -1, mass 532.0; SMILES O=C([O-])CC(=O)OC[C@H]1O[C@@H](Oc2ccc3c(c2)OC[C@H]2c4cc5c(cc4O[C@@H]32)OCO5)[C@H](O)[C@@H](O)[C@@H]1O; InChIKey ZHXRWFOBROFZAC-LVYGOKBNSA-M

Synonyms: trifolirhizin-6''-O-malonat

MetaCyc CPD-4223

Formed in:
- H2O + ATP + Malonyl-CoA + Trifolirhizin <=> CoA + PPi + AMP + H+ + (-)-maackiain-3-O-glucoside-6''-malonate (rxn23929, EC 2.3.1.115)
- Malonyl-CoA + Trifolirhizin <=> CoA + (-)-maackiain-3-O-glucoside-6''-malonate (rxn44573)
Consumed in:
- H2O + (-)-maackiain-3-O-glucoside-6''-malonate => H+ + Malonate + Trifolirhizin (rxn23930)